8-oxo-(d)GTP detoxification II (MetaCyc pathway; reactions matched in BKMS-react)

1. GTP + hydroxyl radical = 8-oxo-GTP + H2O
   enzyme: no enzyme assigned
   note: natural substrates
   ids: MetaCyc RXN-11409
2. dGTP + hydroxyl radical = 8-oxo-dGTP + H2O
   enzyme: no enzyme assigned
   note: natural substrates
   ids: MetaCyc RXN-11410
3. 8-oxo-GTP + H2O = 8-oxo-GDP + phosphate
   enzyme: 8-oxo-(d)GTP phosphatase (EC 3.6.1.69)
   note: natural substrates
   ids: MetaCyc RXN-20667; BRENDA BR53003
4. 8-oxo-dGTP + H2O = 8-oxo-dGDP + phosphate
   enzyme: 8-oxo-(d)GTP phosphatase (EC 3.6.1.69)
   note: natural substrates
   ids: MetaCyc RXN-20666; BRENDA BR53004
5. 8-oxo-GDP + H2O = 8-oxo-GMP + phosphate
   enzyme: 8-oxo-dGTP diphosphatase (EC 3.6.1.55) [Escherichia coli K-12 mutT; Arabidopsis thaliana NUDT1; Bacillus subtilis subsp. subtilis str. 168 mutT, ytkD]; 2-hydroxy-dATP diphosphatase (EC 3.6.1.56) [Homo sapiens NUDT1; Mus musculus Nudt1; Saccharomyces cerevisiae S288C PCD1]; 8-oxo-dGDP phosphatase (EC 3.6.1.58) [Homo sapiens NUDT18, NUDT5; Mus musculus Nudt18, Nudt5]
   note: The human enzyme also hydrolyses 2-hydroxy-dADP, but at a slower rate. In contrast to |FRAME: EC-3.6.1.58 "EC 3.6.1.58, 8-oxo-dGDP phosphatase"|, this enzyme does not have any activity towards sugar-phosphates.; natural substrates
   ids: MetaCyc RXN-14002; SABIO-RK 13593; BRENDA BS384012
6. 8-oxo-dGDP + H2O = 8-oxo-dGMP + phosphate
   enzyme: 8-oxo-dGTP diphosphatase (EC 3.6.1.55) [Escherichia coli K-12 mutT; Arabidopsis thaliana NUDT1; Bacillus subtilis subsp. subtilis str. 168 mutT, ytkD]; 8-oxo-dGDP phosphatase (EC 3.6.1.58) [Homo sapiens NUDT18, NUDT5; Mus musculus Nudt18, Nudt5]
   note: natural substrates
   ids: MetaCyc RXN-12816; SABIO-RK 13592; BRENDA BR49928
Gene names in square brackets are Swiss-Prot proteins with that EC number.